Possible Homo sapiens genes, matched automatically to the figure's text: A4GALT, STAT2, STAT4, STAT5B, STAT3, IL6, STAT5A, STAT1, F2, STAT6, F3

Caption: JAK1V310I mutation in the F3 lobe of the FERM (4.1/ezrin/radixin/moesin) domain (indicated by the star) may release currently unidentified inhibitory intramolecular interactions resulting in full activation of JAK1 and signaling upon ligand-receptor complex engagement with gp130 and subsequent homodimerization (indicated with bold blue arrow). IL-6 indicates interleukin 6; K, kinase; PK, pseudokinase; sIL-6R, soluble interleukin 6 receptor; STAT, signal transducer and activator of transcription.
Paper: JAK1 Genomic Alteration Associated With Exceptional Response to Siltuximab in Cutaneous Castleman Disease. Maulik Patel, et al. JAMA Dermatol. 2017 May;153(5):449-454. PMC5470416, Figure 1
Pathway figure: Proposed IL-6 Transsignaling Pathway and Proposed Impact of JAK1V310I Mutation
